Decreased, GnRH pulsatility/release in hypothalamus leads to Decreased, LH Surge from anterior pituitary
Key event relationship 1108, AOP-Wiki
Upstream event: Decreased, GnRH pulsatility/release in hypothalamus
Downstream event: Decreased, LH Surge from anterior pituitary

Part of:
- GnRH pulse disruption leading to mammary adenomas and carcinomas in the SD rat. (AOP 168)
- GnRH pulse disruption leading to pituitary adenomas and carcinomas in the SD rat. (AOP 169)